Reaction: 2 2-Indanone + Oxygen + 2 NADH + 2 H+ <=> 2 3-Isochromanone + 2 NAD+
KEGG reaction R05437

[Equation]
2 2-Indanone + Oxygen + 2 NADH + 2 H+ <=> 2 3-Isochromanone + 2 NAD+

[Compounds]
NAD+ (C00003, C21H28N7O14P2)
NADH (C00004, C21H29N7O14P2)
Oxygen (C00007, O2)
H+ (C00080, H)
2-Indanone (C07727, C9H8O)
3-Isochromanone (C07728, C9H8O2)

[Substrate-product pairs]
NAD+ / NADH (RC00001)
2-Indanone / 3-Isochromanone (RC00278)

[Pathways]
Polycyclic aromatic hydrocarbon degradation (map00624)

[Enzymes]
(EC 1.14.12.-)

[Comment]
2-indanone monooxygenase
NADPH (see R05438)
